Organism: Homo sapiens
Type: enzyme
Location: Secreted
General function: Involved in protein binding
Specific function: The 83 kDa subunit binds and stabilizes the catalytic subunit at 37 degrees Celsius and keeps it in circulation. Under some circumstances it may be an allosteric modifier of the catalytic subunit
Domains: LRR_1 (PF00560)

## Associated metabolites
Zinc

## Gene Ontology
Function: binding; protein binding

## References
PMID 15489334, PMID 16335952, PMID 14760718, PMID 3408501, PMID 2378615

Protein: Carboxypeptidase N subunit 2 (gene CPN2, UniProt P22792, HMDBP11551, locus 3q29); also called Carboxypeptidase N 83 kDa chain, Carboxypeptidase N large subunit, Carboxypeptidase N polypeptide 2, Carboxypeptidase N regulatory subunit